Organism: Burkholderia pseudomallei (strain 1710b)

Sub-pathway: malonyl-CoA from acetyl-CoA
Step 1 of 1: Acetyl-coenzyme A carboxylase carboxyl transferase subunit alpha, gene accA (BURPS1710b_2679), UniProt Q3JQT8, EC 2.1.3.15
  N(6)-carboxybiotinyl-L-lysyl-[protein] + acetyl-CoA = N(6)-biotinyl-L-lysyl-[protein] + malonyl-CoA [RHEA:54728]
  Location: Cytoplasm
  Function: Component of the acetyl coenzyme A carboxylase (ACC) complex. First, biotin carboxylase catalyzes the carboxylation of biotin on its carrier protein (BCCP) and then the CO(2) group is transferred by the carboxyltransferase to acetyl-CoA to form malonyl-CoA.
  Evidence for the pathway: by sequence model

Pathway: malonyl-CoA biosynthesis (lipid metabolism) in Burkholderia pseudomallei (strain 1710b).
